NiaR regulon
Lactobacillus casei ATCC 334, RegPrecise 3

Biological process: NAD biosynthesis
Effector: Niacin
Regulator family: NiaR
Regulator locus tag: LSEI_0807
Regulog: NiaR - Lactobacillaceae
Regulator type: Transcription factor
Regulation mode: repressor
Size: 1 genes in 1 operons
Method: comparative genomics reconstruction; positions are relative to the first gene's start codon

Regulated operons:
Operon niaP
  Site: CTAGGGTGTCAAGACACCCTAA at -45 (score 5)
  niaP (LSEI_2277): Niacin transporter NiaP
